Col17a1
Organism: Mus musculus
Protein name: Collagen alpha-1(XVII) chain

Receptors in cell-cell communication lists:
Lair1 (Leukocyte-associated immunoglobulin-like receptor 1): listed by ConnectomeDB2025; inferred from the human pair; PMID 16754721